Reaction: syringaldehyde [side 1] = syringaldehyde [side 2]
Mass and charge balanced. Transport between compartments.
Compounds:
- syringaldehyde (MNXM109129; chebi:67380), C9H10O4, charge 0, SMILES COC1=CC(C=O)=CC(OC)=C1O

The same reaction in each source database:
- ModelSEED: syringaldehyde [inside] = syringaldehyde [outside]

Names: TrnRxn_cpd28926

Source identifiers: ModelSEED rxn39151
MetaNetX MNXR182758
